Transport systems of one family in the Transporter Classification Database (Putative transport proteins).

Uncharaterized protein of 266 aas and 5 (or 6) TMSs.
Example: UP of Hydrocarboniphaga effusa
Protein: WP_040454094.1 - hypothetical protein - Hydrocarboniphaga effusa - 5 TMS

Uncharacterized protein of 268 aas and 5 TMSs.
Example: UP of Pseudomonas syringae
Protein: WP_024693959.1 - hypothetical protein - Pseudomonas syringae - 5 TMS

Uncharacterized protein of 278 aas and 5 TMSs.
Example: UP of Pectobacterium carotovorum
Protein: WP_040035296.1 - hypothetical protein - Pectobacterium carotovorum - 5 TMS

Uncharacterized protein of 219 aas and 4 TMSs. May be a fragment.
Example: UP of Gluconacetobacter diazotrophicus
Protein: CAP57682.1 - hypothetical protein GDI3739 - Gluconacetobacter diazotrophicus PA1 5 - 4 TMS

Uncharacterized protein of 269 aas and 5 TMSs.
Example: UP of Paucibacter sp.
Protein: WP_058721662.1 - hypothetical protein - Paucibacter sp. KCTC 42545 - 5 TMS

Uncharacterized protein of 157 aas and 5 TMSs.
Example: UP of Oleiphilus messinensis
Protein: WP_087459452.1 - hypothetical protein - Oleiphilus messinensis - 5 TMS

Name of this entry: The Uncharacterized Bacterial Protein-19 (UBP19) Family (TC 9.B.274).